Organism: Bacillus subtilis 168
Source: SubtiWiki

Genes in order:
1. dnaB (BSU_28990): helicase loader, initiation of chromosome replication/ membrane attachment protein
2. dnaI (BSU_28980): primosome component (helicase loader)
3. ytxB (BSU_28970): unknown
4. ytxC (BSU_28960): unknown
5. thrS (BSU_28950): threonyl-tRNA synthetase (major)

Operon: dnaB to thrS operon
